Organism: Homo sapiens

Regulation collected from pathway and interaction resources:
1. E2F4 (Transcription factor E2F4) regulates transcription of [this gene product] [HTRIdb; PMID 17531812]

Intercellular roles and location: cell surface, plasma membrane, receptor, transmembrane

Target: OR13H1
Identifier: Q8NG92
Protein name: Olfactory receptor 13H1